MNXR149791: 4-dimethylallyl-(6aS,11aS)-3,6a,9-trihydroxypterocarpan,NADPH:oxygen oxidoreductase (cyclizing)

Reaction: H(+) (MNXM1) + (6aS,11aS)-4-dimethylallyl-3,6a,9-trihydroxypterocarpan (MNXM2162) + O2 (MNXM735438) + NADPH (MNXM738702) = NADP(+) (MNXM5) + glyceollin I (MNXM734168) + 2 H2O (WATER)
Mass and charge balanced.
Compounds:
- H(+) (MNXM1; mnx:PROTON), H, charge 1, SMILES [H+]
- (6aS,11aS)-4-dimethylallyl-3,6a,9-trihydroxypterocarpan (MNXM2162; chebi:50036), C20H20O5, charge 0, SMILES CC(C)=CCC1=C2OC[C@@]3(O)C4=C(C=C(O)C=C4)O[C@H]3C2=CC=C1O
- O2 (MNXM735438; chebi:15379), O2, charge 0, SMILES O=O
- NADPH (MNXM738702; chebi:57783), C21H26N7O17P3, charge -4, SMILES NC(=O)C1=CN([C@@H]2O[C@H](COP(=O)([O-])OP(=O)([O-])OC[C@H]3O[C@@H](N4C=NC5=C4N=CN=C5N)[C@H](OP(=O)([O-])[O-])[C@@H]3O)[C@@H](O)[C@H]2O)C=CC1
- NADP(+) (MNXM5; chebi:58349), C21H25N7O17P3, charge -3, SMILES NC(=O)C1=CC=C[N+]([C@@H]2O[C@H](COP(=O)([O-])OP(=O)([O-])OC[C@H]3O[C@@H](N4C=NC5=C4N=CN=C5N)[C@H](OP(=O)([O-])[O-])[C@@H]3O)[C@@H](O)[C@H]2O)=C1
- glyceollin I (MNXM734168; chebi:16470), C20H18O5, charge 0, SMILES CC1(C)C=CC2=C(C=CC3=C2OC[C@@]2(O)C4=C(C=C(O)C=C4)O[C@@H]32)O1
- H2O (WATER; mnx:WATER), H2O, charge 0, SMILES [H]O[H]
EC numbers: 1.14.13.85 (Transferred entry: 1.14.14.135)

The same reaction in each source database:
- ModelSEED rxn04976 (4-dimethylallyl-(6aS,11aS)-3,6a,9-trihydroxypterocarpan,NADPH:oxygen oxidoreductase (cyclizing); 2-(or 4-)dimethylallyl-(6aS,11aS)-3,6a,9-trihydroxypterocarpan,NADPH:oxygen oxidoreductase (cyclizing); 4-dimethylallyl-(6aS,11aS)-3,6a,9-trihydroxypterocarpan,NADPH:oxygen; R07197; glyceollin synthase; oxidoreductase (cyclizing)): NADPH + O2 + H+ + 4-Dimethylallylglycinol = 2 H2O + NADP + Glyceollin
